EC 1.17.8.1: hydroxysqualene dehydroxylase (BRENDA)
Reaction: squalene + FAD + H2O = hydroxysqualene + FADH2
Class: Oxidoreductases > Acting on CH or CH2 groups > With a flavin as acceptor
Synonyms: hpnE
MetaCyc pathways: hopanoid biosynthesis (bacteria)

Protein:
- Rhodopseudomonas palustris [Pan 2015]
- hpnE (Q56996); Zymomonas mobilis [Pan 2015]

Substrates and products:
- hydroxysqualene + FADH2 -> squalene + FAD + H2O; Rhodopseudomonas palustris, Zymomonas mobilis [Pan 2015]

Cofactors:
- FAD; Rhodopseudomonas palustris, Zymomonas mobilis [Pan 2015]

Function:
- physiological function (the reactions catalyzed by HpnC-HpnE constitute a three-step route for biosynthesis of squalene from farnesyl diphosphate. HpnD catalyzes formation of presqualene diphosphate from two molecules of farnesyl diphosphate, HpnC converts presqualene diphosphate to hydroxysqualene, and HpnE, a member of the amine oxidoreductase family, reduces hydroxysqualene to squalene); Rhodopseudomonas palustris, Zymomonas mobilis [Pan 2015]

Cloning:
- expression in Escherichia coli; Rhodopseudomonas palustris, Zymomonas mobilis [Pan 2015]

Names used:
- hpnE; Rhodopseudomonas palustris, Zymomonas mobilis [Pan 2015]

References:
[Pan 2015] Pan, J.J.; Solbiati, J.O.; Ramamoorthy, G.; Hillerich, B.S.; Seidel, R.D.; Cronan, J.E.; Almo, S.C.; Poulter, C.D. Biosynthesis of squalene from farnesyl diphosphate in bacteria: three steps catalyzed by three enzymes (2015), ACS Cent. Sci., 1, 77-82.